MNXR184802: reaction in the MetaNetX namespace

Reaction: CO2 + an (11Z)-3-oxo-icos-11-enoyl-[acp] + ACP = O-(S-(9Z)-octadecenoylpantetheine-4'-phosphoryl)-L-serine residue + Malonyl-acyl-carrierprotein-
Not balanced or not checked.
Compounds:
- CO2 (MNXM13; chebi:16526), CO2, charge 0, SMILES O=C=O
- an (11Z)-3-oxo-icos-11-enoyl-[acp] (MNXM148050; metacycM:11Z-3-oxo-icos-11-enoyl-ACPs), C34H59N3O10PS*2, charge -1, SMILES [*]N[C@@H](COP(=O)([O-])OCC(C)(C)[C@@H](O)C(=O)NCCC(=O)NCCSC(=O)CC(=O)CCCCCCC/C=C\CCCCCCCC)C([*])=O
- ACP (MNXM740696; seedM:cpd11493)
- O-(S-(9Z)-octadecenoylpantetheine-4'-phosphoryl)-L-serine residue (MNXM728702; chebi:78783), C32H57N3O9PS*2, charge -1, SMILES [*]N[C@@H](COP(=O)([O-])OCC(C)(C)[C@@H](O)C(=O)NCCC(=O)NCCSC(=O)CCCCCCC/C=C\CCCCCCCC)C([*])=O
- Malonyl-acyl-carrierprotein- (MNXM731940; seedM:cpd11492)

The same reaction in each source database:
- ModelSEED rxn42807: Malonyl-acyl-carrierprotein- + Oleoyl-ACPs = CO2 + ACP + 11Z-3-oxo-icos-11-enoyl-ACPs
